Chorismate: Intermediate for synthesis of PAPA antibiotics, PABA, anthranilate, 3-hydroxyanthranilate and more.

Functional roles, each with the reactions it catalyses.

Anthranilate synthase, amidotransferase component (EC 4.1.3.27)
  NH3 + Chorismate => H2O + Pyruvate + H+ + Anthranilate (rxn00726)
  L-Glutamine + Chorismate => Pyruvate + L-Glutamate + H+ + Anthranilate (rxn00727)
  L-Glutamine + Chorismate <=> L-Glutamate + ADC (rxn01257)
Anthranilate synthase, aminase component (EC 4.1.3.27)
  NH3 + Chorismate => H2O + Pyruvate + H+ + Anthranilate (rxn00726)
  L-Glutamine + Chorismate => Pyruvate + L-Glutamate + H+ + Anthranilate (rxn00727)
Para-aminobenzoate synthase, amidotransferase component (EC 2.6.1.85)
  L-Glutamine + Chorismate <=> L-Glutamate + ADC (rxn01257)
Para-aminobenzoate synthase, aminase component (EC 2.6.1.85)
  L-Glutamine + Chorismate <=> L-Glutamate + ADC (rxn01257)
Aminodeoxychorismate lyase (EC 4.1.3.38)
  ADC => Pyruvate + H+ + ABEE (rxn03841)
Isochorismate synthase (EC 5.4.4.2)
  Chorismate <=> Isochorismate (rxn01258)
Isochorismate synthase (EC 5.4.4.2) of siderophore biosynthesis
  Chorismate <=> Isochorismate (rxn01258)
Isochorismatase (EC 3.3.2.1)
  H2O + Isochorismate => Pyruvate + 2,3-Dihydroxy-2,3-dihydrobenzoate (rxn02177)
Isochorismatase (EC 3.3.2.1) [enterobactin] siderophore
  H2O + Isochorismate => Pyruvate + 2,3-Dihydroxy-2,3-dihydrobenzoate (rxn02177)

Class: Amino Acids and Derivatives > Aromatic amino acids and derivatives